1-(5-chloro-6-(trifluoromethoxy)-1H-benzoimidazol-2-yl)-1H-pyrazole-4-carboxylic acid
Mus musculus, Comparative Toxicogenomics Database, MeSH C559853

1-(5-chloro-6-(trifluoromethoxy)-1H-benzoimidazol-2-yl)-1H-pyrazole-4-carboxylic acid results in increased expression of protein:
- Epas1, Hif1a (PMID 26723917)

Interactions in context:
- 1-(5-chloro-6-(trifluoromethoxy)-1H-benzoimidazol-2-yl)-1H-pyrazole-4-carboxylic acid inhibits the reaction [LIF protein affects the reaction ALPL mRNA] (PMID 26723917)
- 1-(5-chloro-6-(trifluoromethoxy)-1H-benzoimidazol-2-yl)-1H-pyrazole-4-carboxylic acid inhibits the reaction [LIF protein affects the reaction FGF5 mRNA] (PMID 26723917)
- 1-(5-chloro-6-(trifluoromethoxy)-1H-benzoimidazol-2-yl)-1H-pyrazole-4-carboxylic acid promotes the reaction [LIF protein affects the reaction POU5F1 mRNA] (PMID 26723917)
